Relations of Homo sapiens OR6C75 in Comparative Toxicogenomics Database, through Pathway Commons
Gene-to-gene relations here were derived automatically, often by joining two papers through a shared chemical. They need not mean that one gene acts on the other.

OR6C75 has its state changed by CXCL8 [PMID 25435355, 28238931]; HSPA1A [PMID 25435355, 31730894].
OR6C75 is affected by aflatoxin B1 [PMID 27153756]; benzo[a]pyrene [PMID 25435355]; cadmium atom [PMID 24376830].